RHEA:18901: N(alpha)-benzyloxycarbonylleucine hydrolase

Enzyme classification: EC 3.5.1.64, N(alpha)-benzyloxycarbonylleucine hydrolase
Equation: N-benzyloxycarbonyl-L-leucine + H2O + H(+) = benzyl alcohol + L-leucine + CO2
Left side:
- N-benzyloxycarbonyl-L-leucine [N-benzyloxycarbonyl-L-leucinate]: CHEBI:58558; formula C14H18NO4, charge -1; SMILES CC(C)C[C@H](NC(=O)OCc1ccccc1)C(=O)[O-]
- H2O [water]: CHEBI:15377; formula H2O, charge 0; SMILES O
- H(+) [hydron]: CHEBI:15378; formula H, charge 1; SMILES [H+]
Right side:
- benzyl alcohol: CHEBI:17987; formula C7H8O, charge 0; SMILES OCc1ccccc1
- L-leucine [L-leucine zwitterion]: CHEBI:57427; formula C6H13NO2, charge 0; SMILES CC(C)C[C@H]([NH3+])C(=O)[O-]
- CO2 [carbon dioxide]: CHEBI:16526; formula CO2, charge 0; SMILES O=C=O
Reaction SMILES (left to right): CC(C)C[C@H](NC(=O)OCC1=CC=CC=C1)C(=O)[O-].[H]O[H].[H+]>>OCC1=CC=CC=C1.CC(C)C[C@H]([NH3+])C(=O)[O-].O=C=O
Status: approved, chemically balanced.
Gene Ontology function: GO:0047413 N(alpha)-benzyloxycarbonylleucine hydrolase activity
Cross-references: MetaCyc 3.5.1.64-RXN; KEGG R01987
Comment: Published in: Matsumura, E., Shin, T., Murao, S., Sakaguchi, M. and Kawano, T. A novel enzyme, Nalpha-benzyloxycarbonyl amino acid urethane hydrolase IV. Agric. Biol. Chem. 49 (1985) 3643–3645.
